A KEGG BRITE hierarchy (part 2 of 2)

## Cellular processes
  H01301 Hemorrhagic destruction of the brain, subependymal calcification, and cataracts
nt06548 Integrin signaling
  H00842 Epidermodysplasia verruciformis
  H00361 Malaria
  H02092 von Willebrand disease
  H00222 Congenital fibrinogen deficiency
  H01235 Bleeding disorder platelet-type
  H00226 Glanzmann thrombasthenia
  H02669 Inflammatory bowel disease, immunodeficiency, and encephalopathy
  H00214 Hypophosphatemic rickets
  H02139 Autosomal recessive hypophosphatemic rickets
  H00845 Familial amyloidosis
  H00831 Primary dystonia
  H00809 Familial epilepsy temporal lobe (ETL)
  H00877 Brain small vessel disease
  H02718 Autosomal dominant pontine microangiopathy and leukoencephalopathy
  H00798 Familial carpal tunnel syndrome
  H00593 Limb-girdle muscular dystrophy
  H00590 Congenital muscular dystrophies (CMD/MDC)
  H01340 Bethlem myopathy
  H01778 Ullrich disease
  H01958 Merosin-deficient congenital muscular dystrophy
  H01338 Myosclerosis
  H00604 Deafness, autosomal dominant
  H01209 Deafness, X-linked
  H00294 Dilated cardiomyopathy
  H00535 Lymphatic malformation
  H00218 Cystic fibrosis
  H01276 Chronic idiopathic intestinal pseudo-obstruction
  H00586 Epidermolysis bullosa, junctional
  H00588 Kindler syndrome
  H00813 Laryngo onycho cutaneous syndrome
  H01173 Stiff skin syndrome
  H02539 Intervertebral disc disease
  H01526 Legg-Calve-Perthes Disease
  H01529 Avascular necrosis of femoral head
  H01593 Osteoporosis
  H00576 Pierson syndrome
  H01657 Nephrotic syndrome
  H00582 Benign familial hematuria
  H01037 Vesicoureteral reflux
  H00270 Periventricular nodular heterotopia
  H00839 Porencephaly
  H02501 Occipital cortical malformation
  H00662 Ectopia lentis
  H02880 Retinal arterial tortuosity
  H02852 Unilateral or bilateral isolated cryptophthalmos
  H00615 Amelogenesis imperfecta
  H02348 Dentin dysplasia
  H00432 Hereditary dentine disorders
  H02230 X-linked cardiac valvular dysplasia
  H00822 Renal hypodysplasia and aplasia
  H01207 Trigonocephaly
  H02464 Poretti-Boltshauser syndrome
  H00268 Lissencephaly
  H03007 Nonprogressive neurodevelopmental disorder with spasticity and transient opisthotonus
  H00673 Weill-Marchesani syndrome
  H00579 Hereditary angiopathy with nephropathy, aneurysms, and muscle cramps (HANAC)
  H00520 Type II collagenopathies
  H00434 Camurati-Engelmann disease
  H00445 Osteoarthritis with mild chondrodysplasia
  H00499 Spondylocarpotarsal synostosis syndrome
  H00519 Spondyloepiphyseal dysplasia congenita
  H02070 Kniest dysplasia
  H02071 Czech dysplasia
  H02187 Spondyloepimetaphyseal dysplasia
  H02185 Spondylometaphyseal dysplasia
  H02066 Achondrogenesis type II
  H00477 Pseudoachondroplasia
  H00476 Multiple epiphyseal dysplasia
  H00900 Geleophysic dysplasia
  H02228 Acromicric dysplasia
  H02229 Terminal osseous dysplasia
  H02629 Bent bone dysplasia syndrome
  H02048 Larsen syndrome
  H02064 Atelosteogenesis type I and III
  H02067 Boomerang dysplasia
  H00506 Osteogenesis imperfecta
  H00456 Fronto-otopalatodigital syndromes
  H02227 Frontometaphyseal dysplasia
  H02474 Blepharocheilodontic syndrome
  H00653 Marfan syndrome
  H00661 MASS phenotype
  H00802 Ehlers-Danlos syndrome
  H02241 Ehlers-Danlos syndrome cardiac valvular type
  H02243 Ehlers-Danlos syndrome arthrochalasia type
  H02724 Combined osteogenesis imperfecta and Ehlers-Danlos syndrome
  H00685 Bifid nose with or without anorectal and renal anomalies
  H00686 Manitoba oculotrichoanal syndrome
  H00894 FG syndrome
  H02072 Stickler syndrome
  H02500 Congenital interstitial lung disease with nephrotic syndrome and epidermolysis bullosa
  H00687 Fraser syndrome
  H00581 Alport syndrome
  H01260 Glomerulopathy with fibronectin deposits
  H00099 Leukocyte adhesion deficiency
nt06549 Cadherin signaling
  H01667 Medulloblastoma
  H00018 Gastric cancer
  H00020 Colorectal cancer
  H00048 Hepatocellular carcinoma
  H00027 Ovarian cancer
  H00026 Endometrial cancer
  H00947 Pilomatricoma
  H01102 Pituitary adenomas
  H01725 Primary immunodeficiency disease
  H02526 Disorders of adaptive immunity
  H00093 Combined immunodeficiency
  H00409 Type 2 diabetes mellitus
  H00773 Autosomal dominant intellectual developmental disorder
  H01895 Attention deficit hyperactivity disorder (ADHD)
  H00060 Dentatorubropallidoluysian atrophy (DRPLA)
  H01255 Juvenile-onset dystonia
  H00808 Idiopathic generalized epilepsies
  H02215 Childhood absence epilepsy
  H02217 Juvenile myoclonic epilepsy
  H00606 Early infantile epileptic encephalopathy
  H01890 Pattern dystrophies of the retinal pigment epithelium
  H01180 Sveinsson chorioretinal atrophy (SCRA)
  H00604 Deafness, autosomal dominant
  H00605 Deafness, autosomal recessive
  H01868 Mitral valve prolapse
  H00294 Dilated cardiomyopathy
  H00293 Arrhythmogenic right ventricular cardiomyopathy
  H00669 Naxos disease
  H00893 Dilated cardiomyopathy with woolly hair, keratoderma, and tooth agenesis
  H02094 Carvajal syndrome
  H00535 Lymphatic malformation
  H02169 Hennekam lymphangiectasia-lymphedema syndrome
  H02648 Acantholytic blistering of the oral and laryngeal mucosa
  H00717 Striate palmoplantar keratoderma
  H00784 Localized autosomal recessive hypotrichosis
  H00782 Hypotrichosis and recurrent skin vesicles
  H01307 Nonsyndromic congenital nail disorder
  H00644 Ectodermal dysplasia/skin fragility syndrome
  H01737 Epidermolysis bullosa
  H03009 Yellow nail syndrome
  H01677 Congenital hydrocephalus
  H01881 Complex cortical dysplasia with other brain malformations
  H01114 Ocular coloboma
  H00589 Familial exudative vitreoretinopathy
  H02716 Becker nevus syndrome
  H00485 Robinow syndrome
  H02853 Teebi hypertelorism syndrome
  H02456 Ectodermal dysplasia
  H00639 Ectodermal dysplasia, ectrodactyly, and macular dystrophy
  H02474 Blepharocheilodontic syndrome
  H00785 Congenital hypotrichosis with juvenile macular dystrophy
  H03008 Congenital erythroderma with palmoplantar keratoderma, hypotrichosis, and hyper-IgE
  H00504 Rubinstein-Taybi syndrome
  H01393 Van Maldergem syndrome
  H02023 Baraitser-Winter syndrome
  H02191 Noonan-like syndrome with loose anagen hair
  H02508 Agenesis of corpus callosum, cardiac, ocular, and genital syndrome
  H02650 Menke-Hennekam syndrome
  H02926 Elsahy-Waters syndrome
  H03042 Developmental delay, language impairment, and ocular abnormalities
  H00779 Usher syndrome
  H03010 Neurodevelopmental disorder with absent language and variable seizures
  H03011 Congenital hypotonia, epilepsy, developmental delay, and digital anomalies
  H03041 Neurodevelopmental disorder with poor growth and skeletal anomalies
  H03043 Neurodevelopmental disorder with structural brain anomalies and dysmorphic facies
nt06512 Chromosome cohesion and segregation
  H00014 Non-small cell lung cancer
  H00013 Small cell lung cancer
  H01752 ATR-X syndrome
  H02308 Immunodeficiency-centromeric instability-facial anomalies syndrome
  H00480 X-linked intellectual developmental disorder
  H00773 Autosomal dominant intellectual developmental disorder
  H00606 Early infantile epileptic encephalopathy
  H00591 Facioscapulohumeral muscular dystrophy
  H02122 Chronic atrial and intestinal dysrhythmia
  H01897 Oocyte/zygote/embryo maturation arrest
  H00269 Primary microcephaly
  H00267 Holoprosencephaly
  H02707 Khan-Khan-Katsanis syndrome
  H01734 Rothmund-Thomson syndrome
  H00572 Roberts-SC phocomelia syndrome
  H00631 Cornelia de Lange syndrome
  H00914 Warsaw breakage syndrome
  H02581 Juberg-Hayward syndrome
  H02582 Mullegama-Klein-Martinez syndrome
  H02583 X-linked intellectual disability-hypotonic facies syndrome
  H02584 Ferguson-Bonni neurodevelopmental syndrome
  H02632 Houge-Janssens syndrome
  H02854 Okur-Chung neurodevelopmental syndrome
nt06515 Regulation of kinetochore-microtubule interactions
  H00020 Colorectal cancer
  H00024 Prostate cancer
  H01740 Macrothrombocytopenia
  H02585 Roifman-Chitayat syndrome
  H00773 Autosomal dominant intellectual developmental disorder
  H00879 Perry syndrome
  H00831 Primary dystonia
  H00679 Hypomyelinating leukodystrophy
  H02342 Frontotemporal dementia and amyotrophic lateral sclerosis
  H00455 Spinal muscular atrophy
  H00856 Distal hereditary motor neuropathies
  H02594 Congenital facial palsy with ptosis and velopharyngeal dysfunction
  H00264 Charcot-Marie-Tooth disease
  H00789 Keratoconus
  H01880 Autosomal recessive microcephaly and chorioretinopathy
  H00837 Leber congenital amaurosis
  H00838 Congenital fibrosis of the extraocular muscles
  H01897 Oocyte/zygote/embryo maturation arrest
  H00269 Primary microcephaly
  H01881 Complex cortical dysplasia with other brain malformations
  H01870 Microhydranencephaly
  H00268 Lissencephaly
  H02606 Pachygyria, microcephaly, developmental delay, and dysmorphic facies, with or without seizures
  H02157 Short-rib thoracic dysplasia
  H01734 Rothmund-Thomson syndrome
  H01814 Stromme syndrome
  H02595 Oculoskeletodental syndrome
  H02607 Short stature and microcephaly with genital anomalies
  H01288 Mosaic variegated aneuploidy syndrome
  H02584 Ferguson-Bonni neurodevelopmental syndrome
  H02857 Neurodevelopmental disorder with microcephaly and structural brain anomalies
  H01579 Congenital symmetric circumferential skin creases
nt06534 Unfolded protein response
  H00057 Parkinson disease
  H00056 Alzheimer disease
  H00058 Amyotrophic lateral sclerosis (ALS)
  H00061 Prion disease
nt06532 Autophagy
  H00299 Shigellosis
  H00041 Kaposi sarcoma
  H00150 Danon disease
  H00833 Neurodegeneration with brain iron accumulation
  H00831 Primary dystonia
  H00063 Spinocerebellar ataxia (SCA)
  H01891 Autosomal recessive spinocerebellar ataxias
  H00679 Hypomyelinating leukodystrophy
  H00810 Progressive myoclonic epilepsy
  H00058 Amyotrophic lateral sclerosis (ALS)
  H02342 Frontotemporal dementia and amyotrophic lateral sclerosis
  H00264 Charcot-Marie-Tooth disease
  H00265 Hereditary sensory and autonomic neuropathy
  H00594 Distal myopathy
  H00612 Primary open angle glaucoma
  H01227 Inflammatory bowel disease (IBD)
  H00437 Paget disease of bone
  H01282 Spermatogenic failure
  H00799 CEDNIK syndrome
  H02861 Neurodevelopmental disorder with spastic quadriplegia and brain abnormalities with or without seizures
nt06536 Mitophagy
  H00469 Mitochondrial DNA depletion syndrome
  H00658 X-linked syndromic intellectual developmental disorder
  H01600 Parkinsonian syndrome
  H00057 Parkinson disease
  H00058 Amyotrophic lateral sclerosis (ALS)
  H02342 Frontotemporal dementia and amyotrophic lateral sclerosis
  H00264 Charcot-Marie-Tooth disease
  H00594 Distal myopathy
  H01020 Optic atrophy
  H00612 Primary open angle glaucoma
  H00437 Paget disease of bone
nt06535 Efferocytosis
  H01605 Myelofibrosis
  H00012 Polycythemia vera
  H00003 Acute myeloid leukemia
  H02664 Joint contracture, osteochondromas, and B-cell lymphoma
  H00232 Hereditary stomatocytosis
  H02658 X-linked congenital hemolytic anemia
  H00236 Congenital polycythemia
  H00223 Inherited thrombophilia
  H01235 Bleeding disorder platelet-type
  H01108 CD36 deficiency
  H00226 Glanzmann thrombasthenia
  H01162 Scott syndrome
  H01612 Essential thrombocythemia
  H00102 Classic complement pathway component defects
  H02467 Neonatal inflammatory skin and bowel disease
  H00084 Graft-versus-host disease
  H02669 Inflammatory bowel disease, immunodeficiency, and encephalopathy
  H01267 Familial hyperinsulinemic hypoglycemia
  H00186 Hyperargininemia
  H02086 Mitochondrial complex III deficiency
  H01248 Monocarboxylate transporter 1 deficiency
  H00148 Lysosomal acid lipase deficiency
  H00836 GLUT1 deficiency syndrome
  H00833 Neurodegeneration with brain iron accumulation
  H00159 Tangier disease
  H00930 Hypoalphalipoproteinemia
  H00057 Parkinson disease
  H00831 Primary dystonia
  H01204 Cerebellar ataxia, mental retardation (MR), and dysequilibrium syndrome (CAMRQ)
  H00056 Alzheimer disease
  H00679 Hypomyelinating leukodystrophy
  H00808 Idiopathic generalized epilepsies
  H00593 Limb-girdle muscular dystrophy
  H01810 Congenital myopathy
  H02321 Early-onset myopathy, areflexia, respiratory distress, and dysphagia
  H01965 Miyoshi muscular dystrophy
  H00527 Retinitis pigmentosa
  H00821 Age-related macular degeneration
  H00604 Deafness, autosomal dominant
  H02339 Auditory neuropathy
  H01742 Coronary artery disease
  H00079 Asthma
  H01191 Asthma with nasal polyps and aspirin intolerance
  H00218 Cystic fibrosis
  H00715 Darier disease
  H00755 Acrokeratosis verruciformis
  H02665 Reticulate acropigmentation of Kitamura
  H00750 Keratosis pilaris atrophicans
  H00630 Rheumatoid arthritis
  H01897 Oocyte/zygote/embryo maturation arrest
  H02559 Microvascular complications of diabetes
  H00434 Camurati-Engelmann disease
  H00498 Gnathodiaphyseal dysplasia
  H01018 Metachondromatosis
  H02294 Tatton-Brown-Rahman syndrome
nt06550 Lysosome biogenesis
  H00048 Hepatocellular carcinoma
  H00917 Congenital dyserythropoietic anemia
  H00093 Combined immunodeficiency
  H02133 Vici syndrome
  H03012 Autoinflammation and autoimmunity, systemic, with immune dysregulation
  H00100 Neutropenic disorders
  H01425 Lysosomal storage disease
  H00149 Neuronal ceroid lipofuscinosis
  H02275 Batten disease
  H02276 Kufs disease
  H00143 Mucolipidosis II
  H02130 Mucolipidosis III
  H02205 Mucopolysaccharidosis-plus syndrome
  H02729 Ain-Naz type of dysostosis multiplex
  H00773 Autosomal dominant intellectual developmental disorder
  H02692 Usmani-Riazuddin syndrome
  H00057 Parkinson disease
  H00831 Primary dystonia
  H01891 Autosomal recessive spinocerebellar ataxias
  H00679 Hypomyelinating leukodystrophy
  H00810 Progressive myoclonic epilepsy
  H00606 Early infantile epileptic encephalopathy
  H00266 Hereditary spastic paraplegia
  H00058 Amyotrophic lateral sclerosis (ALS)
  H00264 Charcot-Marie-Tooth disease
  H00527 Retinitis pigmentosa
  H01656 Psoriasis
  H00166 Hermansky-Pudlak syndrome
  H00168 Oculocutaneous albinism
  H03036 Childhood- or juvenile-onset osteoporosis with developmental delay
  H00269 Primary microcephaly
  H00270 Periventricular nodular heterotopia
  H01105 Cranio-lenticulo-sutural dysplasia
  H02708 Baralle-Macken syndrome
  H00436 Osteopetrosis
  H01572 Cole-Carpenter syndrome
  H00712 KID/HID syndrome
  H00799 CEDNIK syndrome
  H01222 Cowden syndrome
  H03039 Short stature-micrognathia syndrome
  H02220 MEDNIK syndrome
  H03035 Halperin-Birk syndrome
  H03038 Pettigrew syndrome
  H03044 Neurodevelopmental disorder with structural brain abnormalities and craniofacial abnormalities
  H03045 Neurodevelopmental disorder with parkinsonism or other movement abnormalities
nt06551 Lysosome
  H00342 Tuberculosis
  H01196 Hypochromic microcytic anemia
  H01940 Glycogen storage disease type II
  H00119 Congenital disorders of glycosylation type II
  H01425 Lysosomal storage disease
  H00124 GM2 gangliosidoses
  H00281 GM1 gangliosidosis
  H02016 Tay-Sachs disease
  H02017 Sandhoff disease
  H00125 Fabry disease
  H00127 Metachromatic leukodystrophy
  H00272 Multiple sulfatase deficiency
  H00126 Gaucher disease
  H00136 Niemann-Pick disease type C
  H00137 Niemann-Pick disease type A/B
  H00138 Farber lipogranulomatosis
  H00148 Lysosomal acid lipase deficiency
  H01239 Combined SAP deficiency
  H00149 Neuronal ceroid lipofuscinosis
  H02277 Santavuori-Haltia disease
  H02279 Neuronal ceroid lipofuscinosis due to Cathepsin D deficiency
  H00144 Mucolipidosis IV
  H00139 alpha-Mannosidosis
  H00140 beta-Mannosidosis
  H00141 Fucosidosis
  H00142 Sialidosis
  H00145 Aspartylglucosaminuria
  H00276 Galactosialidosis
  H00128 Mucopolysaccharidosis type I
  H00129 Mucopolysaccharidosis type II
  H00123 Mucopolysaccharidosis type IV
  H00131 Mucopolysaccharidosis type VI
  H00130 Mucopolysaccharidosis type III
  H00132 Mucopolysaccharidosis type VII
  H00133 Mucopolysaccharidosis type IX
  H00147 Sialuria
  H00273 Pycnodysostosis
  H00275 Cystinosis
  H00057 Parkinson disease
  H00078 Frontotemporal lobar degeneration
  H00135 Krabbe disease
  H02696 Early-onset epilepsy
  H00606 Early infantile epileptic encephalopathy
  H00877 Brain small vessel disease
  H00058 Amyotrophic lateral sclerosis (ALS)
  H00264 Charcot-Marie-Tooth disease
  H02802 Childhood-onset striatonigral degeneration
  H00957 Corneal fleck dystrophy
  H02822 Lisch epithelial corneal dystrophy
  H00527 Retinitis pigmentosa
  H01770 Macular dystrophy
  H00604 Deafness, autosomal dominant
  H00557 Cutis laxa
  H00428 Distal renal tubular acidosis
  H00271 Polymicrogyria
  H00436 Osteopetrosis
  H02127 Yunis-Varon syndrome
  H02058 Kohlschutter-Tonz syndrome
  H02219 DDOD syndrome
  H02417 Gingival fibromatosis with hypertrichosis
  H00815 H syndrome
  H01573 Zimmermann-Laband syndrome
  H03034 Hypopigmentation, organomegaly, and delayed myelination and development
  H03040 Neurodevelopmental disorder with epilepsy and brain atrophy
  H03046 Intellectual developmental disorder with poor growth and with or without seizures or ataxia
nt06524 Apoptosis
  H00299 Shigellosis
  H00278 Enteropathogenic Escherichia coli (EPEC) infection
  H00277 Enterohemorrhagic Escherichia coli (EHEC) infection
  H00365 Herpes simplex virus infection
  H01563 HIV infection
  H00368 Cytomegalovirus infection
  H00398 Influenza
  H00008 Burkitt lymphoma
  H00007 Hodgkin lymphoma
  H00041 Kaposi sarcoma
  H00054 Nasopharyngeal cancer
  H00020 Colorectal cancer
  H00048 Hepatocellular carcinoma
  H00013 Small cell lung cancer
  H00030 Cervical cancer
  H02610 Head and neck squamous cell carcinoma
  H00978 Thrombocytopenia (THC)
  H00108 Autoimmune lymphoproliferative syndromes
nt06525 Ferroptosis
  H01145 Atransferrinemia
  H01196 Hypochromic microcytic anemia
  H02206 Aceruloplasminemia
  H00668 Anemia due to disorders of glutathione metabolism
  H02312 Glutathione synthetase deficiency
  H00833 Neurodegeneration with brain iron accumulation
  H00211 Hemochromatosis
  H01938 Hypermanganesemia with dystonia
  H00480 X-linked intellectual developmental disorder
  H01825 Spondylometaphyseal dysplasia, Sedaghatian type
nt06527 Necroptosis
  H02536 Infection-induced acute encephalopathy
  H02610 Head and neck squamous cell carcinoma
  H00827 Brooke-Spiegler syndrome
  H00828 Familial cylindromatosis
  H00829 Multiple familial trichoepithelioma
  H02525 Disorders of innate immunity
  H02620 Autoinflammation with episodic fever and lymphadenopathy
  H01725 Primary immunodeficiency disease
  H00108 Autoimmune lymphoproliferative syndromes
  H01969 X-linked lymphoproliferative syndrome
  H00912 Tumor necrosis factor receptor-associated periodic syndrome
  H01490 Multiple sclerosis
  H02342 Frontotemporal dementia and amyotrophic lateral sclerosis
  H00821 Age-related macular degeneration
nt06529 Thermogenesis
  H02106 Genetic obesity
  H01369 ATP synthase deficiency
  H00473 Mitochondrial complex I deficiency
  H01368 Cytochrome c oxidase (COX) deficiency
  H02005 Mitochondrial complex II deficiency
  H02086 Mitochondrial complex III deficiency
nt06539 Cytoskeleton in muscle cells
  H01133 Reynolds syndrome
  H00234 Pelger-Huet anomaly
  H00420 Familial partial lipodystrophy
  H00831 Primary dystonia
  H01255 Juvenile-onset dystonia
  H01230 LMNB1-related autosomal dominant leukodystrophy
  H00810 Progressive myoclonic epilepsy
  H00877 Brain small vessel disease
  H02718 Autosomal dominant pontine microangiopathy and leukoencephalopathy
  H00266 Hereditary spastic paraplegia
  H00798 Familial carpal tunnel syndrome
  H00264 Charcot-Marie-Tooth disease
  H00770 Congenital myasthenic syndrome
  H00562 Dystrophinopathies
  H00563 Emery-Dreifuss muscular dystrophy
  H00593 Limb-girdle muscular dystrophy
  H00656 Scapuloperoneal myopathy
  H00590 Congenital muscular dystrophies (CMD/MDC)
  H01341 Collagen VI myopathy
  H01958 Merosin-deficient congenital muscular dystrophy
  H02307 Muscular dystrophy-dystroglycanopathy
  H00697 X-linked myopathy with postural muscle atrophy
  H02721 Scapulohumeroperoneal myopathy
  H01777 Schwartz-Jampel syndrome
  H01810 Congenital myopathy
  H00698 Nemaline myopathy
  H00657 Reducing body myopathy
  H00594 Distal myopathy
  H00595 Myofibrillar myopathies
  H00958 Congenital stromal corneal dystrophy
  H00805 Vitreoretinal degeneration
  H00604 Deafness, autosomal dominant
  H00605 Deafness, autosomal recessive
  H01209 Deafness, X-linked
  H02339 Auditory neuropathy
  H00294 Dilated cardiomyopathy
  H00292 Hypertrophic cardiomyopathy
  H01219 Restrictive cardiomyopathy
  H00293 Arrhythmogenic right ventricular cardiomyopathy
  H00669 Naxos disease
  H02094 Carvajal syndrome
  H01216 Left ventricular noncompaction
  H00729 Sick sinus syndrome
  H00731 Atrial fibrillation
  H02719 Multifocal fibromuscular dysplasia
  H00801 Familial thoracic aortic aneurysm and dissection
  H02553 Visceral myopathy
  H00717 Striate palmoplantar keratoderma
  H00584 Epidermolysis bullosa simplex
  H00586 Epidermolysis bullosa, junctional
  H01737 Epidermolysis bullosa
  H00557 Cutis laxa
  H00663 Restrictive dermopathy
  H01173 Stiff skin syndrome
  H02539 Intervertebral disc disease
  H01593 Osteoporosis
  H00582 Benign familial hematuria
  H00269 Primary microcephaly
  H00271 Polymicrogyria
  H00553 Congenital supravalvular aortic stenosis
  H00546 Atrial septal defect
  H00459 Synpolydactyly
  H02716 Becker nevus syndrome
  H00673 Weill-Marchesani syndrome
  H00579 Hereditary angiopathy with nephropathy, aneurysms, and muscle cramps (HANAC)
  H00613 Infantile cortical hyperostosis
  H02079 Oto-spondylo-megaepiphyseal dysplasia
  H02080 Fibrochondrogenesis
  H02155 Dyssegmental dysplasia
  H02187 Spondyloepimetaphyseal dysplasia
  H02185 Spondylometaphyseal dysplasia
  H02732 Rhizomelic skeletal dysplasia with or without Pelger-Huet anomaly
  H00477 Pseudoachondroplasia
  H00476 Multiple epiphyseal dysplasia
  H00900 Geleophysic dysplasia
  H02228 Acromicric dysplasia
  H00506 Osteogenesis imperfecta
  H02299 Arthrogryposis multiplex congenita
  H00811 Distal arthrogryposis
  H00865 Lethal congenital contractural syndrome
  H02717 Contractures, pterygia, and spondylocarpotarsal fusion syndrome
  H02081 Marshall syndrome
  H00665 Mandibuloacral dysplasia
  H00653 Marfan syndrome
  H02720 Meester-Loeys syndrome
  H00802 Ehlers-Danlos syndrome
  H02241 Ehlers-Danlos syndrome cardiac valvular type
  H02242 Ehlers-Danlos syndrome vascular type
  H02243 Ehlers-Danlos syndrome arthrochalasia type
  H02724 Combined osteogenesis imperfecta and Ehlers-Danlos syndrome
  H00601 Hutchinson-Gilford progeria syndrome
  H01869 Megacystis microcolon intestinal hypoperistalsis syndrome
  H02023 Baraitser-Winter syndrome
  H02072 Stickler syndrome
  H02725 Heart-hand syndrome
  H02953 Uruguay facio-cardio-musculo-skeletal syndrome
  H00581 Alport syndrome
  H01260 Glomerulopathy with fibronectin deposits
nt06541 Cytoskeleton in neurons
  H01025 Familial adenomatous polyposis
  H00917 Congenital dyserythropoietic anemia
  H00233 MYH9-related disease
  H01740 Macrothrombocytopenia
  H00255 Hypogonadotropic hypogonadism
  H00624 Progressive familial intrahepatic cholestasis
  H00768 Autosomal recessive intellectual developmental disorder
  H00773 Autosomal dominant intellectual developmental disorder
  H00077 Progressive supranuclear palsy
  H00879 Perry syndrome
  H00831 Primary dystonia
  H01255 Juvenile-onset dystonia
  H02819 Neonatal intractable myoclonus
  H01287 Congenital mirror movements
  H00679 Hypomyelinating leukodystrophy
  H00606 Early infantile epileptic encephalopathy
  H00266 Hereditary spastic paraplegia
  H01351 Spastic ataxia
  H02114 Spastic paraplegia, optic atrophy, and neuropathy
  H00058 Amyotrophic lateral sclerosis (ALS)
  H02342 Frontotemporal dementia and amyotrophic lateral sclerosis
  H00455 Spinal muscular atrophy
  H00856 Distal hereditary motor neuropathies
  H02594 Congenital facial palsy with ptosis and velopharyngeal dysfunction
  H00264 Charcot-Marie-Tooth disease
  H00265 Hereditary sensory and autonomic neuropathy
  H01259 Giant axonal neuropathy
  H01810 Congenital myopathy
  H01097 Spastic quadriplegic cerebral palsy
  H00789 Keratoconus
  H01768 Central areolar choroidal dystrophy
  H00527 Retinitis pigmentosa
  H00814 Vitelliform macular dystrophy
  H00837 Leber congenital amaurosis
  H01890 Pattern dystrophies of the retinal pigment epithelium
  H02513 Oculopharyngodistal myopathy
  H00838 Congenital fibrosis of the extraocular muscles
  H02450 Horizontal gaze palsy with progressive scoliosis
  H00604 Deafness, autosomal dominant
  H00605 Deafness, autosomal recessive
  H01633 High blood pressure
  H02022 Griscelli syndrome
  H00584 Epidermolysis bullosa simplex
  H00627 Premature ovarian failure
  H01897 Oocyte/zygote/embryo maturation arrest
  H01174 Congenital diarrhea
  H00269 Primary microcephaly
  H01881 Complex cortical dysplasia with other brain malformations
  H00270 Periventricular nodular heterotopia
  H01870 Microhydranencephaly
  H02716 Becker nevus syndrome
  H00897 Pontocerebellar hypoplasia
  H00268 Lissencephaly
  H02157 Short-rib thoracic dysplasia
  H02873 Kyphomelic dysplasia
  H00458 Syndromic craniosynostoses
  H02023 Baraitser-Winter syndrome
  H02663 Braddock-Carey syndrome
  H00465 Fragile X syndrome
  H01731 Fragile X tremor/ataxia syndrome
  H02688 Dworschak-Punetha neurodevelopmental syndrome
  H02857 Neurodevelopmental disorder with microcephaly and structural brain anomalies
  H02862 Neurodevelopmental disorder with or without variable brain abnormalities
  H02863 Neurodevelopmental disorder with ataxic gait, absent speech, and decreased cortical white matter
  H02864 Neurodevelopmental disorder with or without autism or seizures
  H03026 Neurodevelopmental disorder with hypotonia, epilepsy, and absent speech
  H03027 Neurodevelopmental disorder with speech delay, movement abnormalities, and seizures
  H03028 Intellectual development disorder with seizures and dysmorphic facies
  H03077 Developmental delay, impaired speech, and behavioral abnormalities
  H01579 Congenital symmetric circumferential skin creases
nt06545 Cornified envelope formation
  H00171 Histidinemia
  H00736 Dorfman-Chanarin syndrome
  H00126 Gaucher disease
  H00063 Spinocerebellar ataxia (SCA)
  H00266 Hereditary spastic paraplegia
  H00058 Amyotrophic lateral sclerosis (ALS)
  H00265 Hereditary sensory and autonomic neuropathy
  H00819 Stargardt disease
  H00294 Dilated cardiomyopathy
  H00293 Arrhythmogenic right ventricular cardiomyopathy
  H00669 Naxos disease
  H02094 Carvajal syndrome
  H02648 Acantholytic blistering of the oral and laryngeal mucosa
  H01358 Atopic dermatitis
  H00735 Ichthyosis vulgaris
  H00733 Harlequin ichthyosis
  H00734 Autosomal recessive congenital ichthyosis
  H00691 Bullous congenital ichthyosiform erythroderma (BCIE)
  H00693 Ichthyosis bullosa of Siemens
  H00707 Ichthyosis hystrix
  H02265 Annular epidermolytic ichthyosis
  H00710 Erythrokeratodermia variabilis
  H00738 Ichthyosis with confetti
  H02449 Autosomal dominant lamellar ichthyosis
  H00737 Peeling skin syndrome
  H00714 Vohwinkel syndrome
  H00722 Epidermolytic palmoplantar keratoderma
  H00717 Striate palmoplantar keratoderma
  H01796 Uncombable hair syndrome
  H00784 Localized autosomal recessive hypotrichosis
  H00644 Ectodermal dysplasia/skin fragility syndrome
  H00739 Ichthyosis with hypotrichosis
  H00741 Ichthyosis prematurity syndrome
  H02675 Ichthyotic keratoderma, spasticity, hypomyelination, and dysmorphic facial features
  H02935 Ichthyosis, spastic quadriplegia, and impaired intellectual development
nt06552 Integrated stress response (ISR) signaling pathway
  H00982 Sideroblastic anemia
  H00766 Wolcott-Rallison syndrome
  H00057 Parkinson disease
  H00831 Primary dystonia
  H00679 Hypomyelinating leukodystrophy
  H00869 Leukoencephalopathy with vanishing white matter
  H02457 Developmental delay, leukoencephalopathy, and neurologic decompensation
  H00266 Hereditary spastic paraplegia
  H02342 Frontotemporal dementia and amyotrophic lateral sclerosis
  H03051 Autosomal dominant isolated mitochondrial myopathy
  H01866 Pulmonary veno-occlusive disease
  H02195 MEHMO syndrome
  H01923 Microcephaly, short stature, and impaired glucose metabolism
  H01824 CODAS syndrome
  H02343 EVEN-plus syndrome

## Immune system
nt06513 Complement cascade
  H00365 Herpes simplex virus infection
  H00041 Kaposi sarcoma
  H01434 Atypical hemolytic uremic syndrome
  H00104 Alternative complement pathway component defects
  H00102 Classic complement pathway component defects
  H00103 Late complement pathway defects
  H00105 Mannose-binding lectin pathway component defects
  H00106 Complement regulatory protein defects
  H02108 Basal laminar drusen
  H00821 Age-related macular degeneration
  H02240 Ehlers-Danlos syndrome periodontal type
  H01887 3MC syndrome
  H02579 C3 glomerulopathy
  H02398 COVID-19
nt06514 Coagulation cascade
  H00219 Hemophilia
  H02092 von Willebrand disease
  H00938 Factor XI deficiency
  H01254 Congenital prothrombin deficiency
  H00222 Congenital fibrinogen deficiency
  H02257 Factor X deficiency
  H02256 Factor VII deficiency
  H00220 Factor V deficiency
  H00945 Factor XIII deficiency
  H00941 Factor XII deficiency
  H01078 Fletcher factor deficiency
  H00983 Alpha-2-plasmin inhibitor (a2-PI) deficiency
  H01106 Plasminogen activator inhibitor type 1 deficiency
  H01206 Plasminogen deficiency
  H00223 Inherited thrombophilia
  H01381 Antithrombin III deficiency
  H01235 Bleeding disorder platelet-type
  H02093 Platelet-type von Willebrand disease
  H01740 Macrothrombocytopenia
  H00225 Thrombotic thrombocytopenic purpura
  H01006 Hereditary angioedema
  H00106 Complement regulatory protein defects
  H01103 Alpha-1-antitrypsin deficiency
  H00845 Familial amyloidosis
  H01730 Myocardial infarction
  H01714 Chronic obstructive pulmonary disease (COPD)
  H01433 Budd-Chiari syndrome
nt06517 TLR signaling
  H00299 Shigellosis
  H00278 Enteropathogenic Escherichia coli (EPEC) infection
  H00277 Enterohemorrhagic Escherichia coli (EHEC) infection
  H00298 Yersiniosis
  H00365 Herpes simplex virus infection
  H00342 Tuberculosis
  H00344 Leprosy
  H00297 Plague
  H00311 Legionellosis
  H00317 Melioidosis
  H01563 HIV infection
  H02536 Infection-induced acute encephalopathy
  H00398 Influenza
  H00394 Measles
  H00008 Burkitt lymphoma
  H00007 Hodgkin lymphoma
  H00041 Kaposi sarcoma
  H00054 Nasopharyngeal cancer
  H00048 Hepatocellular carcinoma
  H00030 Cervical cancer
  H00096 Defects of toll-like receptor signaling
  H00080 Systemic lupus erythematosus
  H00821 Age-related macular degeneration
  H01227 Inflammatory bowel disease (IBD)
  H02398 COVID-19
nt06521 NLR signaling
  H00299 Shigellosis
  H00278 Enteropathogenic Escherichia coli (EPEC) infection
  H00277 Enterohemorrhagic Escherichia coli (EHEC) infection
  H00298 Yersiniosis
  H00113 Salmonellosis
  H00365 Herpes simplex virus infection
  H00297 Plague
  H00398 Influenza
  H00048 Hepatocellular carcinoma
  H01725 Primary immunodeficiency disease
  H03012 Autoinflammation and autoimmunity, systemic, with immune dysregulation
  H02588 NLRP1-associated autoinflammation with arthritis and dyskeratosis
  H00288 Familial Mediterranean fever
  H02159 Familial cold autoinflammatory syndrome
  H02555 Muckle-Wells syndrome
  H02556 CINCA syndrome
  H00285 Blau syndrome
  H00287 Pyogenic sterile arthritis, pyoderma gangrenosum, and acne syndrome
  H01748 NLRC4 inflammasomopathy
  H00604 Deafness, autosomal dominant
  H01227 Inflammatory bowel disease (IBD)
  H02590 Acute febrile neutrophilic dermatosis
  H01372 Vitiligo
nt06519 RLR signaling
  H00365 Herpes simplex virus infection
  H02536 Infection-induced acute encephalopathy
  H00398 Influenza
  H00394 Measles
  H00008 Burkitt lymphoma
  H00007 Hodgkin lymphoma
  H00054 Nasopharyngeal cancer
  H00048 Hepatocellular carcinoma
  H02525 Disorders of innate immunity
  H00290 Aicardi-Goutieres syndrome
  H00880 Dyschromatosis symmetrica hereditaria
  H01571 Singleton-Merten syndrome
  H01806 Tenorio syndrome
  H02398 COVID-19
nt06520 CGAS-STING signaling
  H00299 Shigellosis
  H00365 Herpes simplex virus infection
  H01563 HIV infection
  H00368 Cytomegalovirus infection
  H02608 Autoinflammatory-pancytopenia syndrome
  H00080 Systemic lupus erythematosus
  H00290 Aicardi-Goutieres syndrome
  H01000 Retinal vasculopathy with cerebral leukodystrophy
  H00291 Familial chilblain lupus (FCL)
  H01746 STING-associated vasculopathy with onset in infancy
nt06537 TCR/BCR signaling
  H00298 Yersiniosis
  H00297 Plague
  H00394 Measles
  H00008 Burkitt lymphoma
  H00009 Adult T-cell leukemia
  H00007 Hodgkin lymphoma
  H00054 Nasopharyngeal cancer
  H01725 Primary immunodeficiency disease
  H02526 Disorders of adaptive immunity
  H00085 Agammaglobulinemias
  H00088 Common variable immunodeficiency
  H00093 Combined immunodeficiency
  H00091 T-B+Severe combined immunodeficiency
  H01387 Activated PI3K-delta syndrome
  H02585 Roifman-Chitayat syndrome
  H00108 Autoimmune lymphoproliferative syndromes
  H00080 Systemic lupus erythematosus
  H02540 Infantile-onset multisystem autoimmune disease
  H02159 Familial cold autoinflammatory syndrome
  H01743 Autoinflammation and PLCG2-associated antibody deficiency and immune dysregulation
  H00081 Hashimoto thyroiditis
  H00254 Growth hormone deficiency
  H01370 SHORT syndrome
nt06533 Chemokine signaling
  H01563 HIV infection
  H00368 Cytomegalovirus infection
  H00041 Kaposi sarcoma
  H00097 WHIM syndrome
  H00100 Neutropenic disorders

## Endocrine system
nt06310 CRH-ACTH-cortisol signaling
  H01102 Pituitary adenomas
  H01431 Cushing syndrome
  H00260 Pigmented micronodular adrenocortical disease
  H02049 Bilateral macronodular adrenal hyperplasia
  H01702 Glucocorticoid resistance syndrome
  H00602 Glucocorticoid-remediable aldosteronism (GRA)
  H00256 Familial glucocorticoid deficiency
  H02316 Adrenal insufficiency, NR5A1 related
  H01772 Adrenal hypoplasia, congenital
nt06322 TRH-TSH-TH signaling
  H00251 Thyroid dyshormonogenesis
  H00249 Thyroid hormone resistance syndrome
  H00250 Congenital nongoitrous hypothyroidism (CHNG)
  H00650 Allan-Herndon-Dudley syndrome
  H01269 Congenital hyperthyroidism
nt06323 KISS1-GnRH-LH/FSH-E2 signaling
  H01253 Isolated follicle-stimulating hormone deficiency
  H00255 Hypogonadotropic hypogonadism
  H02061 Estrogen resistance syndrome
  H00937 Precocious puberty
nt06324 GHRH-GH-IGF signaling
  H01483 Acromegaly
  H01274 Growth delay due to insulin-like growth factor I resistance
  H02035 Isolated growth hormone deficiency
  H02036 Combined pituitary hormone deficiency
  H02037 Laron syndrome
  H02040 Insulin-like growth factor I deficiency
  H00254 Growth hormone deficiency
  H02106 Genetic obesity
nt06318 CaSR-PTH signaling
  H01862 Hypoparathyroidism
  H00244 Pseudohypoparathyroidism
  H00246 Primary hyperparathyroidism
  H02030 Neonatal hyperparathyroidism
nt06316 Renin-angiotensin-aldosterone signaling
  H01603 Primary aldosteronism
  H00575 Renal tubular dysgenesis
nt06325 Hormone/cytokine signaling
  H00250 Congenital nongoitrous hypothyroidism (CHNG)
  H00408 Type 1 diabetes mellitus
  H00410 Maturity onset diabetes of the young (MODY)
  H01228 Insulin-resistant diabetes mellitus with acanthosis nigricans
  H00719 Leprechaunism
  H00942 Rabson-Mendenhall syndrome
  H01267 Familial hyperinsulinemic hypoglycemia
  H01388 Hyperprolactinemia
  H01294 Nephrogenic syndrome of inappropriate antidiuresis
  H00255 Hypogonadotropic hypogonadism
  H00253 Neurohypophyseal diabetes insipidus
  H02059 Leptin deficiency
  H02060 Leptin receptor deficiency
  H01193 Familial tumoral calcinosis
  H00967 Adiponectin deficiency
  H00214 Hypophosphatemic rickets
  H00240 Gitelman syndrome
  H01371 Hypercalcemia infantile
  H01293 Narcolepsy
  H00809 Familial epilepsy temporal lobe (ETL)
  H00265 Hereditary sensory and autonomic neuropathy
  H02674 Atrial standstill
  H00731 Atrial fibrillation
  H00801 Familial thoracic aortic aneurysm and dissection
  H00759 Waardenburg syndrome
  H01198 Fanconi renotubular syndrome
  H00243 Renal tubular acidosis type 4
  H00888 Nephrolithiasis/osteoporosis, hypophosphatemic
  H00512 Permanent neonatal diabetes mellitus
  H00910 Hirschsprung disease
  H02185 Spondylometaphyseal dysplasia
  H02543 Acromesomelic dysplasia
  H01884 Auriculocondylar syndrome
  H02679 Miura-type epiphyseal chondrodysplasia
  H02126 Mandibulofacial dysostosis with alopecia
  H00823 ABCD syndrome
  H02681 Short stature with nonspecific skeletal abnormalities
nt06320 APOB-LDLR signaling
  H01635 Hyperlipidemia
  H00155 Familial hypercholesterolemia
  H01918 Familial autosomal recessive hypercholesterolemia

Name of this hierarchy: Pathway-based Classification of Diseases
KEGG BRITE hierarchy br08402
